Pathway figure: Akt/mTOR pathway and regulatory effects of galangin and pinocembrin on the phosphorylation of key proteins
Paper: Galangin and Pinocembrin from Propolis Ameliorate Insulin Resistance in HepG2 Cells via Regulating Akt/mTOR Signaling. Yinkang Liu, et al. Evid Based Complement Alternat Med. 2018;2018:7971842. PMC6215570, F6
Candidate Homo sapiens genes, from OCR of the figure and alias matching: PTEN, TSC2, MTOR, RPS6

Caption: Overview of the Akt/mTOR pathway and regulatory effects of galangin and pinocembrin on the phosphorylation of key proteins. Note. “Purple color ↑”: galangin upregulates phosphorylation. “Black color ↑”: pinocembrin upregulates phosphorylation. “Purple color ↓”: galangin downregulates phosphorylation. “Black color ↓”: pinocembrin downregulates phosphorylation.
